Drospirenone and estradiol
KEGG drug D12497
Also called: Angeliq (TN)

[Properties]
* Component: Drospirenone, (Estradiol | Estradiol hemihydrate)

[Efficacy]
* Contraceptive

[Metabolism]
* Enzyme: CYP3A4

[Interactions]
* DDI search

[Class]
* Metabolizing enzyme substrate
* DG01633  CYP3A/CYP3A4 substrate
* DG02913  CYP3A4 substrate

[Products]
* ANGELIQ (Bayer HealthCare Pharmaceuticals)

[Classification]
* Drug groups > Metabolizing enzyme substrate > DG01633  CYP3A/CYP3A4 substrate > DG02913  CYP3A4 substrate
* Drug metabolizing enzymes and transporters [br08309.html] > Drug metabolizing enzymes

[Comment]
* Drospirenone is primarily metabolized by CYP3A4.
* Product: D12497<US>
